5-methylthiopentyldesulfoglucosinolate (cpd26624) in ModelSEED biochemistry

formula C13H25NO6S2, charge 0, mass 355.0; SMILES CSCCCCC/C(=N/O)S[C@@H]1O[C@H](CO)[C@@H](O)[C@H](O)[C@H]1O; InChIKey HKIBRYCZLMJRFT-CBEPRAPJSA-N

Synonyms: 5-(methylsulfanyl)pentyl-desulfoglucosinolate; 5-(methylthio)pentyl-desulfoglucosinolate

MetaCyc CPDQT-285

Formed in:
- 6-methylthiohexylhydroximate + UDP-GLUCOSE => UDP + 5-methylthiopentyldesulfoglucosinolate (rxn27048, EC 2.4.1.195)
- UDP-glucose + 6-methylthiohexylhydroximate => UDP + 5-methylthiopentyldesulfoglucosinolate (rxn37540, EC 2.4.1.195)
Consumed in:
- 3-phosphoadenylylsulfate + 5-methylthiopentyldesulfoglucosinolate <=> Adenosine 3-5-bisphosphate + H+ + Glucoberteroin (rxn27056, EC 2.8.2.-)